Organism: Dichelobacter nodosus (strain VCS1703A)

Member: Bifunctional protein FolD, gene folD (DNO_1298), UniProt A5EX57, EC 1.5.1.5, 3.5.4.9
  (6R)-5,10-methylene-5,6,7,8-tetrahydrofolate + NADP(+) = (6R)-5,10-methenyltetrahydrofolate + NADPH [RHEA:22812]
  (6R)-5,10-methenyltetrahydrofolate + H2O = (6R)-10-formyltetrahydrofolate + H(+) [RHEA:23700]
  Evidence for the pathway: by sequence model
Member: Serine hydroxymethyltransferase, gene glyA (DNO_0476), UniProt A5EVR7, EC 2.1.2.1
  (6R)-5,10-methylene-5,6,7,8-tetrahydrofolate + glycine + H2O = (6S)-5,6,7,8-tetrahydrofolate + L-serine [RHEA:15481]
  Cofactors: pyridoxal 5'-phosphate
  Location: Cytoplasm
  Evidence for the pathway: by sequence model

Pathway: tetrahydrofolate interconversion (one-carbon metabolism) in Dichelobacter nodosus (strain VCS1703A).
